Reaction: Adenosine <-> Adenosine (SABIO-RK)

Escherichia coli: enzyme, nupG (P0AFF4). Source: Purification and properties of the Escherichia coli nucleoside transporter NupG, a paradigm for a major facilitator transporter sub-family (PMID 15513740).
  Adenosine => Adenosine
Homo sapiens: enzyme, SLC28A3 (Q9HAS3). Source: Molecular identification and characterization of novel human and mouse concentrative Na+-nucleoside cotransporter proteins (hCNT3 and mCNT3) broadly selective for purine and pyrimidine nucleosides (system cib) (PMID 11032837).
  Adenosine => Adenosine; tissue HL-60 cell; rate law Michaelis-Menten; recombinant; pH 7.5, 20 °C; Km(Adenosine) 1.51e-05 ± 1.8e-06 M, concentration(Adenosine) 0 to 0.001 M
Homo sapiens: enzyme, SLC28A3 (Q9HAS3). Source: Identification and functional characterization of variants in human concentrative nucleoside transporter 3, hCNT3 (SLC28A3), arising from single nucleotide polymorphisms in coding regions of the hCNT3 gene (PMID 15861042).
  Adenosine => Adenosine; recombinant; pH 7.4, 20 °C; concentration(Adenosine) 5e-07 to 0.0001 M, Km(Adenosine) 2.2e-06 ± 7e-07 M, Vmax 1.7e-08 ± 7.333e-10 mol s^-1 g^-1
  Adenosine => Adenosine